Reaction: K-252c + dTDP-L-ristosamine <=> Holyrine A + dTDP
KEGG reaction R11122

## Equation
K-252c + dTDP-L-ristosamine <=> Holyrine A + dTDP

## Compounds
* dTDP (C00363, C10H16N2O11P2)
* dTDP-L-ristosamine (C18092, C16H27N3O13P2)
* K-252c (C21126, C20H13N3O)
* Holyrine A (C21127, C26H24N4O3)

## Substrate-product pairs
* K-252c / Holyrine A (RC00611)

## Pathways
* Staurosporine biosynthesis (map00404)
* Metabolic pathways (map01100)
* Biosynthesis of secondary metabolites (map01110)

## Modules
* Staurosporine biosynthesis, tryptophan => staurosporine (M00805)

## Enzymes
* (EC 2.4.-.-)

## Orthologs
* N-glycosyltransferase StaG (staG, K20079)
